# AT1G72180
Organism: Arabidopsis thaliana

Ligands in cell-cell communication lists:
- AT1G16950: listed by PlantPhoneDB; from literature
- AT1G29290: listed by PlantPhoneDB; from literature
- AT1G31670: listed by PlantPhoneDB; from literature
- AT1G36045: listed by PlantPhoneDB; from literature
- AT1G49800: listed by PlantPhoneDB; from literature
- AT1G59835: listed by PlantPhoneDB; from literature
- AT2G23445: listed by PlantPhoneDB; from literature
- AT2G35612: listed by PlantPhoneDB; from literature
- AT2G40530: listed by PlantPhoneDB; from literature
- AT3G50610: listed by PlantPhoneDB; from literature
- AT5G66815: listed by PlantPhoneDB; from STRING
- AT5G66816: listed by PlantPhoneDB; from literature
- AT5G66818: listed by PlantPhoneDB; from literature
- AT5G66819: listed by PlantPhoneDB; from literature
- CEP1 (KDEL-tailed cysteine endopeptidase CEP1): listed by PlantPhoneDB; from literature